# fusarinine-C ornithinesterase
EC 3.1.1.48
Class: Hydrolases > Acting on ester bonds > Carboxylic-ester hydrolases
Systematic name: N5-acyl-L-ornithine-ester hydrolase
Also called: ornithine esterase; 5-N-acyl-L-ornithine-ester hydrolase

## Reaction
  N5-acyl-L-ornithine ester + H2O = N5-acyl-L-ornithine + an alcohol

## Reactions in KEGG
  N5-Acyl-L-ornithine ester + H2O <=> N5-Acyl-L-ornithine + Alcohol (R04070)

## Substrates
  N5-acyl-L-ornithine ester; H2O

## Products
  N5-acyl-L-ornithine; alcohol

## Comment
  Hydrolyses the three ornithine ester bonds in fusarinine C. Also acts on N5-dinitrophenyl-L-ornithine methyl ester.

## History
  EC 3.1.1.48 created 1984

## References
  Emery T. Fungal ornithine esterases: relationship to iron transport. Biochemistry 15:2723-8 (1976) PMID:949472
